Relations between molecules in a Homo sapiens pathway from PathBank.
These relations were computed from reaction records, so a cited paper may support only one of the underlying steps.

- Each of ABCC8, ABCC9, KCNA5, KCND3, KCNE1, KCNE2, KCNH2, KCNIP2, KCNJ11, KCNJ2, KCNJ3, KCNJ4, KCNJ5, KCNJ8, KCNK1, KCNQ1 catalyses a step that precedes the step catalysed by ATP1A1, ATP1A2, ATP1A3, ATP1A4, ATP1B1, ATP1B2, ATP1B3, FXYD2 [PMID 2430951, 2477373, 2559024, 2838329, 8798450, 8918259 and 64 more]; HCN4.
- Each of ALG10B, SNTA1, SNTB1, SNTB2 catalyses a step that precedes the step catalysed by ATP1A1, ATP1A2, ATP1A3, ATP1A4, ATP1B1, ATP1B2, ATP1B3, FXYD2, HCN4.
- Each of ATP1A1, ATP1A2, ATP1A3, ATP1A4, ATP1B1, ATP1B2, ATP1B3, FXYD2 catalyses a step that precedes the step catalysed by ABCC8, ABCC9, KCNA5, KCND3, KCNE1, KCNE2, KCNH2, KCNIP2, KCNJ11, KCNJ2, KCNJ3, KCNJ4, KCNJ5, KCNJ8, KCNK1, KCNQ1 [PMID 2430951, 2477373, 2559024, 2838329, 8798450, 8918259 and 64 more]; ALG10B, SNTA1, SNTB1, SNTB2; DLG1, SCN5A, SCNN1A, SCNN1B, SCNN1D, SCNN1G [PMID 1309946, 1325650, 2430951, 2477373, 2559024, 2838329 and 51 more]; SLC8A1 [PMID 1374913, 2430951, 2477373, 2559024, 2838329, 8021246 and 12 more].
- Each of CACNA1C, CACNA2D2, CACNB1, TRPV5 catalyses a step that precedes the step catalysed by RYR2; SLC8A1 [PMID 1309948, 1374913, 2457808, 2844759, 5961668, 6218823 and 54 more].
- Each of CACNA1G, CACNA1H catalyses a step that precedes the step catalysed by RYR2, SLC8A1.
- Each of DLG1, SCN5A, SCNN1A, SCNN1B, SCNN1D, SCNN1G catalyses a step that precedes the step catalysed by ATP1A1, ATP1A2, ATP1A3, ATP1A4, ATP1B1, ATP1B2, ATP1B3, FXYD2 [PMID 1309946, 1325650, 2430951, 2477373, 2559024, 2838329 and 51 more]; HCN4.
- HCN4 catalyses a step that precedes the step catalysed by ABCC8, ALG10B, DLG1, KCNA5, KCND3, KCNE1, KCNE2, KCNH2, KCNIP2, KCNJ2, KCNJ3, KCNJ4, KCNJ5, KCNJ8, KCNK1, KCNQ1, SCN5A, SCNN1A, SCNN1B, SCNN1D, SCNN1G, SLC8A1, SNTA1, SNTB1, SNTB2; ABCC9, KCNJ11 [PMID 9023774, 9230439, 9452476, 9831708, 10025409, 10219239 and 55 more].
- SLC8A1 catalyses a step that precedes the step catalysed by ATP1A1, ATP1A2, ATP1A3, ATP1A4, ATP1B1, ATP1B2, ATP1B3, FXYD2 [PMID 1374913, 2430951, 2477373, 2559024, 2838329, 8021246 and 12 more]; CACNA1C, CACNA2D2, CACNB1, TRPV5 [PMID 1309948, 1374913, 2457808, 2844759, 5961668, 6218823 and 54 more]; CACNA1G, CACNA1H, HCN4.
- Each of ABCC8, ABCC9, KCNA5, KCND3, KCNE1, KCNE2, KCNH2, KCNIP2, KCNJ11, KCNJ2, KCNJ3, KCNJ4, KCNJ5, KCNJ8, KCNK1, KCNQ1 controls transport of the chemical potassium(1+) [PMID 9023774, 9230439, 9452476, 9831708, 10025409, 10219239 and 51 more].
- Each of ALG10B, DLG1 controls transport of the chemical potassium(1+).
- Each of ATP1A1, ATP1A2, ATP1A3, ATP1A4, ATP1B1, ATP1B2, ATP1B3 controls transport of the chemical sodium(1+) [PMID 2430951, 2477373, 2559024, 2838329, 8798450, 8918259 and 7 more]; potassium(1+) [PMID 2430951, 2477373, 2559024, 2838329, 8798450, 8833915 and 10 more].
- Each of CACNA1C, CACNA2D2 controls transport of the chemical calcium(2+) [PMID 1309948, 2457808, 2844759, 5961668, 6218823, 7641683 and 63 more].
- Each of CACNA1G, CACNA1H controls transport of the chemical calcium(2+).
- Each of CACNB1, TRPV5 controls transport of the chemical calcium(2+) [PMID 1309948, 2457808, 2844759, 5961668, 6218823, 8107964 and 49 more].
- FXYD2 controls transport of the chemical potassium(1+), sodium(1+) [PMID 2430951, 2477373, 2559024, 2838329, 8798450, 8918259 and 7 more].
- HCN4 controls transport of the chemical sodium(1+); potassium(1+) [PMID 9023774, 9230439, 9452476, 9831708, 10025409, 10219239 and 51 more].
- RYR2 controls transport of the chemical calcium(2+) [PMID 2298749, 2321095, 2536303, 7588753, 8809036, 9395096 and 10 more].
- Each of SCN5A, SCNN1A, SCNN1B, SCNN1D, SCNN1G controls transport of the chemical sodium(1+) [PMID 1309946, 1325650, 7720699, 8626462, 8987816, 9037075 and 38 more].
- SLC8A1 controls transport of the chemical calcium(2+), sodium(1+) [PMID 1374913, 8021246, 12406570, 20298697, 26421717].
- Each of SNTA1, SNTB1, SNTB2 controls transport of the chemical sodium(1+).
- Found in complexes with one another: ATP1A1, ATP1A2, ATP1A3, ATP1A4, ATP1B1, ATP1B2, ATP1B3, FXYD2 [PMID 14681455, 18075585, 19542013, 21228272, 25772291, 35803952 and 1 more].
- Found in complexes with one another: ABCC8, ABCC9, KCNJ11, KCNJ8 [PMID 9182806, 9382894, 9488482, 9831708, 10194514, 14681455 and 6 more].
- Found in complexes with one another: SCN5A, SNTA1, SNTB1, SNTB2 [PMID 14681455, 19899002, 29068540].
- Found in complexes with one another: ALG10B, KCNE2, KCNH2 [PMID 10219239, 14681455].
- Found in complexes with one another: CACNA1C, CACNA2D2, CACNB1.
- Found in complexes with one another: CACNA1G, CACNA1H.
- Found in complexes with one another: DLG1, KCNA5.
- Found in complexes with one another: KCND3, KCNIP2.
- Found in complexes with one another: KCNE1, KCNQ1 [PMID 12623297, 14681455, 20974964, 25037568].
- Found in complexes with one another: KCNJ2, KCNJ4.
- Found in complexes with one another: KCNJ3, KCNJ5 [PMID 9478984, 9765280, 14681455].
- Found in complexes with one another: TPM1, TPM2.

Genes (45): ABCC8, ABCC9, ALG10B, ATP1A1, ATP1A2, ATP1A3, ATP1A4, ATP1B1, ATP1B2, ATP1B3, CACNA1C, CACNA1G, CACNA1H, CACNA2D2, CACNB1, DLG1, FXYD2, HCN4, KCNA5, KCND3, KCNE1, KCNE2, KCNH2, KCNIP2, KCNJ11, KCNJ2, KCNJ3, KCNJ4, KCNJ5, KCNJ8, KCNK1, KCNQ1, RYR2, SCN5A, SCNN1A, SCNN1B, SCNN1D, SCNN1G, SLC8A1, SNTA1, SNTB1, SNTB2, TPM1, TPM2, TRPV5
Small molecules (3): calcium(2+); potassium(1+); sodium(1+)

Pathway: Timolol Action Pathway